(11Z,14Z,17Z)-3-oxoeicosatrienoyl-CoA + NADPH + H(+) = (3R)-hydroxy-(11Z,14Z,17Z)-eicosatrienoyl-CoA + NADP(+)
Rhea reaction RHEA:39435

Left side:
- (11Z,14Z,17Z)-3-oxoeicosatrienoyl-CoA [(11Z,14Z,17Z)-3-oxoicosatrienoyl-CoA(4−)]: CHEBI:74054; formula C41H62N7O18P3S, charge -4; SMILES CC/C=C\C/C=C\C/C=C\CCCCCCCC(=O)CC(=O)SCCNC(=O)CCNC(=O)[C@H](O)C(C)(C)COP(=O)([O-])OP(=O)([O-])OC[C@H]1O[C@@H](n2cnc3c(N)ncnc32)[C@H](O)[C@@H]1OP(=O)([O-])[O-]
- NADPH [NADPH(4−)]: CHEBI:57783; formula C21H26N7O17P3, charge -4; SMILES NC(=O)C1=CN([C@@H]2O[C@H](COP(=O)([O-])OP(=O)([O-])OC[C@H]3O[C@@H](n4cnc5c(N)ncnc54)[C@H](OP(=O)([O-])[O-])[C@@H]3O)[C@@H](O)[C@H]2O)C=CC1
- H(+) [hydron]: CHEBI:15378; formula H, charge 1; SMILES [H+]
Right side:
- (3R)-hydroxy-(11Z,14Z,17Z)-eicosatrienoyl-CoA [(3R,11Z,14Z,17Z)-3-hydroxyicosatrienoyl-CoA(4−)]: CHEBI:76455; formula C41H64N7O18P3S, charge -4; SMILES CC/C=C\C/C=C\C/C=C\CCCCCCC[C@@H](O)CC(=O)SCCNC(=O)CCNC(=O)[C@H](O)C(C)(C)COP(=O)([O-])OP(=O)([O-])OC[C@H]1O[C@@H](n2cnc3c(N)ncnc32)[C@H](O)[C@@H]1OP(=O)([O-])[O-]
- NADP(+) [NADP(3−)]: CHEBI:58349; formula C21H25N7O17P3, charge -3; SMILES NC(=O)c1ccc[n+]([C@@H]2O[C@H](COP(=O)([O-])OP(=O)([O-])OC[C@H]3O[C@@H](n4cnc5c(N)ncnc54)[C@H](OP(=O)([O-])[O-])[C@@H]3O)[C@@H](O)[C@H]2O)c1
Reaction SMILES (left to right): CC/C=C\C/C=C\C/C=C\CCCCCCCC(=O)CC(=O)SCCNC(=O)CCNC(=O)[C@H](O)C(C)(C)COP(=O)([O-])OP(=O)([O-])OC[C@H]1O[C@@H](N2C=NC3=C2N=CN=C3N)[C@H](O)[C@@H]1OP(=O)([O-])[O-].NC(=O)C1=CN([C@@H]2O[C@H](COP(=O)([O-])OP(=O)([O-])OC[C@H]3O[C@@H](N4C=NC5=C4N=CN=C5N)[C@H](OP(=O)([O-])[O-])[C@@H]3O)[C@@H](O)[C@H]2O)C=CC1.[H+]>>CC/C=C\C/C=C\C/C=C\CCCCCCC[C@@H](O)CC(=O)SCCNC(=O)CCNC(=O)[C@H](O)C(C)(C)COP(=O)([O-])OP(=O)([O-])OC[C@H]1O[C@@H](N2C=NC3=C2N=CN=C3N)[C@H](O)[C@@H]1OP(=O)([O-])[O-].NC(=O)C1=CC=C[N+]([C@@H]2O[C@H](COP(=O)([O-])OP(=O)([O-])OC[C@H]3O[C@@H](N4C=NC5=C4N=CN=C5N)[C@H](OP(=O)([O-])[O-])[C@@H]3O)[C@@H](O)[C@H]2O)=C1
Status: approved, chemically balanced.
Gene Ontology function: GO:0018454 acetoacetyl-CoA reductase activity
Specific form of: a long-chain (3R)-hydroxyacyl-CoA + NADP(+) = a long-chain 3-oxo-fatty acyl-CoA + NADPH + H(+) (RHEA:87639)

Literature: PMID:12482854
